Regulon: NmlR regulon
Organism: Ralstonia pickettii 12J
Source: RegPrecise 3
Regulator type: Transcription factor
Regulation mode: activator
Size: 2 genes in 1 operons
Method: comparative genomics reconstruction; positions are relative to the first gene's start codon
Biological process: Carbonyl stress response
Effector: Diamide
Regulator family: MerR
Regulator locus tag: Rpic_2478
Regulog: NmlR - Ralstonia

Regulated operons:
- nmlR-pcaC. Site: CTTAGAGTGCGCTCTAAC at -33 (score 6.1). Genes: nmlR (Rpic_2478): Carbonyl stress transcriptional regulator, MerR family; pcaC (Rpic_2477): 4-carboxymuconolactone decarboxylase (EC 4.1.1.44).
